Pathway: LPS lipid A biosynthesis
Organism: Caldicellulosiruptor saccharolyticus (strain ATCC 43494 / DSM 8903 / Tp8T 6331)

Class: Bacterial outer membrane biogenesis

Member: Bifunctional protein GlmU, gene glmU (Csac_1203), UniProt A4XIS1, EC 2.7.7.23, 2.3.1.157
  alpha-D-glucosamine 1-phosphate + acetyl-CoA = N-acetyl-alpha-D-glucosamine 1-phosphate + CoA + H(+) [RHEA:13725]
  N-acetyl-alpha-D-glucosamine 1-phosphate + UTP + H(+) = UDP-N-acetyl-alpha-D-glucosamine + diphosphate [RHEA:13509]
  Cofactors: Mg(2+)
  Location: Cytoplasm
  Evidence for the pathway: by sequence model
